UMP biosynthesis via salvage pathway in Lactobacillus johnsonii (strain CNCM I-12250 / La1 / NCC 533)

Class: Pyrimidine metabolism

Sub-pathway: UMP from uridine
Step 1 of 1: Uridine kinase, gene udk (LJ_0763), UniProt Q74KI9, EC 2.7.1.48
  uridine + ATP = UMP + ADP + H(+) [RHEA:16825]
  cytidine + ATP = CMP + ADP + H(+) [RHEA:24674]
  Location: Cytoplasm
  Evidence for the pathway: by sequence model
